# Activating
Organism: Homo sapiens
Source: IntOGen, role

Members (177):
- ABL1, ABL2, ACACA, ACAD8, ACTB, ACTG1, ACTG2, ADAM10, ADCY1, ADGRL2, AGO3, AHNAK, AHR, AKT1, AKT3, ALK, ANK3, AQR, ARFGEF2, ARHGEF2, ASH1L, ASPM, BAZ2B, BCL11A, BCLAF1, BPTF, BRAF, BRWD1, CAD, CARM1, CAT, CCND1, CCT5, CHD4, CHD6, CHD9, CLCC1, CLTC, CNOT3, COL1A1, CRNKL1, CTNNB1, CTTN, DHX35, DHX9, DIS3, DLG1, EEF1B2, EGFR, EIF4A2
- EIF4G1, EIF4G3, ELF4, EPHA1, EPHB2, ERBB3, ERCC2, F8, FAT2, FGFR2, FGFR3, FIP1L1, FKBP5, FLT3, G3BP2, GNA11, GNAS, HCFC1, HDAC9, HLF, HNF1A, HRAS, HSP90AA1, HSPA8, IDH1, IDH2, IREB2, IRF7, ITGA9, KALRN, KAT6B, KDR, KIT, KMT2A, KRAS, LRP6, MACF1, MAP2K1, MAP3K4, MAX, MCM3, MCM8, MECOM, MED12, MED17, MEF2C, MET, MFNG, MGMT, MMP2
- MRTFA, MTOR, MYH10, MYH11, MYH14, NCK1, NCOR2, NDRG1, NEDD4L, NFE2L2, NKX3-1, NR2F2, NRAS, NTN4, NTRK1, NTRK2, NTRK3, NUP107, NUP98, PAX5, PCBP1, PCDH18, PCSK6, PGR, PIK3CA, PIK3R3, PLCB1, PLCG1, PLXNA1, PLXNB2, POLR2B, POM121, PPP2R1A, PPP2R5C, PRPF8, PRRX1, PTPN11, PTPRF, PTPRU, RAC1, RAF1, RBBP7, RET, RFC4, RHEB, RHOA, ROBO2, ROS1, RPSA2, SCAI
- SETDB1, SF3B1, SIN3A, SMC1A, SOS1, SOS2, SOX17, SPRR3, SRGAP1, SRGAP3, STAG1, STARD13, TAF1, TAOK2, TCF4, TFDP1, TJP2, TRERF1, TRIO, TRIP10, TXNIP, U2AF1, WIPF1, WNT5A, YBX1, YBX3, ZNF814